Organism: Homo sapiens
Source: CellChatDB v2

Ligand -> receptor pairs (+ joins subunits):
12oxoLTB4 (made or released through PTGR1) -> LTB4R2 (non-protein signaling; PMID 33037400)

Ligand-side genes: PTGR1 (Prostaglandin reductase 1)
Receptor genes: LTB4R2 (Leukotriene B4 receptor 2)

Signalling family: 12oxoLTB5 signalling